ARHGEF17 (Homo sapiens): relations recorded in Comparative Toxicogenomics Database
This database curates links between chemicals and genes. Its gene-to-gene pairs are inferred by rule, often only because both genes are linked to the same chemical, so the cited papers may not show a direct effect.

ARHGEF17 controls expression of NOS2 [PMID 23195829]; THBS1.
ARHGEF17 is affected by 17beta-estradiol [PMID 17404688, 22574217]; 8-(4-chlorophenylthio)-cGMP [PMID 23195829]; FR900359 [PMID 37730182]; KT 5823 [PMID 23195829]; Y-27632 [PMID 23195829]; all-trans-retinoic acid [PMID 33167477]; amosite asbestos [PMID 29626692]; aristolochic acid A [PMID 33212167]; atrazine [PMID 22378314]; benzo[a]pyrene [PMID 27901495, 30157460]; bisphenol F [PMID 31601247]; butanal [PMID 26079696]; caffeine [PMID 35688186]; calyculin a [PMID 23195829]; cisplatin [PMID 27392435]; copper(II) sulfate [PMID 19549813]; crocidolite asbestos [PMID 29626692]; diazinon [PMID 22964155]; doxorubicin [PMID 16404146]; fulvestrant [PMID 31601247]; hydrogen peroxide [PMID 20044591]; okadaic acid [PMID 23195829]; progesterone [PMID 17404688]; testosterone [PMID 33359661]; urethane [PMID 28818685].
ARHGEF17 is affected by valproic acid [PMID 29154799].
ARHGEF17 is in a complex with PRKG1.